MNXR176342: UDP-galactose-dependent digalactosyldiacylglycerol synthase

Reaction: UDP + H(+) + 1-20:2-2-18:3-digalactosyldiacylglycerol = UDP-alpha-D-galactose + 1-20:2-2-18:3-monogalactosyldiacylglycerol
Mass and charge balanced.
Compounds:
- UDP (MNXM1102128; chebi:58223), C9H11N2O12P2, charge -3, SMILES O=C1C=CN([C@@H]2O[C@H](COP(=O)([O-])OP(=O)([O-])[O-])[C@@H](O)[C@H]2O)C(=O)N1
- H(+) (MNXM1; mnx:PROTON), H, charge 1, SMILES [H+]
- 1-20:2-2-18:3-digalactosyldiacylglycerol (MNXM32613; metacycM:CPD-8424), C53H90O15, charge 0, SMILES CC/C=C\C/C=C\C/C=C\CCCCCCCC(=O)O[C@H](COC(=O)CCCCCCCCC/C=C\C/C=C\CCCCC)CO[C@@H]1O[C@H](CO[C@H]2O[C@H](CO)[C@H](O)[C@H](O)[C@H]2O)[C@H](O)[C@H](O)[C@H]1O
- UDP-alpha-D-galactose (MNXM1104754; chebi:66914), C15H22N2O17P2, charge -2, SMILES O=C1C=CN([C@@H]2O[C@H](COP(=O)([O-])OP(=O)([O-])O[C@H]3O[C@H](CO)[C@H](O)[C@H](O)[C@H]3O)[C@@H](O)[C@H]2O)C(=O)N1
- 1-20:2-2-18:3-monogalactosyldiacylglycerol (MNXM32614; metacycM:CPD-8418), C47H80O10, charge 0, SMILES CC/C=C\C/C=C\C/C=C\CCCCCCCC(=O)O[C@H](COC(=O)CCCCCCCCC/C=C\C/C=C\CCCCC)CO[C@@H]1O[C@H](CO)[C@H](O)[C@H](O)[C@H]1O
EC numbers: 2.4.1.241 (digalactosyldiacylglycerol synthase)

The same reaction in each source database:
- ModelSEED rxn22706 (UDP-galactose-dependent digalactosyldiacylglycerol synthase; DGD1; DGD2; DGDG synthase (ambiguous); RXN-1225.c.metaexp.CPD-8418_CPD-8424; UDP-galactose-dependent DGDG synthase; UDP-galactose:3-(beta-D-galactosyl)-1,2-diacyl-sn-glycerol 6-alpha-galactosyltransferase; UDP-galactose:MGDG galactosyltransferase; digalactosyldiacylglycerol synthase): UDP-galactose + 1-(11Z,14Z-eicosadienoyl)-2-(9Z,12Z,15Z-octadecatrienoyl)-3-O-beta-D-galactosyl-sn-glycerol = UDP + 1-(11Z,14Z-eicosadienoyl)-2-(9Z,12Z,15Z-octadecatrienoyl)-3-O-[alpha-D-galactosyl-(1->6)-O-beta-D-galactosyl]-sn-glycerol
- ModelSEED rxn37148 (UDP-galactose-dependent digalactosyldiacylglycerol synthase; DGD1; DGD2; DGDG synthase (ambiguous); RXN-1225.d.metaexp.CPD-8418_CPD-8424; UDP-galactose-dependent DGDG synthase; UDP-galactose:3-(beta-D-galactosyl)-1,2-diacyl-sn-glycerol 6-alpha-galactosyltransferase; UDP-galactose:MGDG galactosyltransferase; digalactosyldiacylglycerol synthase): UDP-galactose + 1-(11Z,14Z-eicosadienoyl)-2-(9Z,12Z,15Z-octadecatrienoyl)-3-O-beta-D-galactosyl-sn-glycerol = UDP + 1-(11Z,14Z-eicosadienoyl)-2-(9Z,12Z,15Z-octadecatrienoyl)-3-O-[alpha-D-galactosyl-(1->6)-O-beta-D-galactosyl]-sn-glycerol
